Pathway figure: Model of IRF5 stabilization and activation
Paper: Corrected and Republished from: The COP9 Signalosome Interacts with and Regulates Interferon Regulatory Factor 5 Protein Stability. Justyna Korczeniewska, et al. Mol Cell Biol. 2018 Feb 1;38(3):e00493-17. PMC5770539, F9

Caption: Model of IRF5 stabilization and activation. (A) In unstimulated cells, cytoplasmic IRF5 monomers constitutively interact with CSN subunits at both the carboxyl- and amino-terminal regions, thus masking the DNA binding domain of IRF5 by the AID. This leads to the effective blocking of IRF5 transcriptional activity in unstimulated cells and protects IRF5 from degradation by the ubiquitin-proteasome pathway. (B) Upon stimulation with an activation trigger such as TRAIL, an as yet to be identified kinase(s) (kinase x) uses the CSN complex as a scaffold and phosphorylates IRF5 and/or CSN subunits that in turn phosphorylate IRF5. (C) Phosphorylation of IRF5 results in structural changes that lead to dissociation from the CSN complex. (D) Loss of the CSN/IRF5 interaction results in K48-linked ubiquitination of IRF5 and degradation by the ubiquitin-proteasome pathway. (E) Some “activated” IRF5 forms homodimers or heterodimers with other proteins, such as CBP/p300, and translocates to the nucleus, where it binds to promoters of target genes and regulates their transcription.
